Caption: Chili pepper fruit carotenoid biosynthetic pathway. PSY (phytoene synthase), PDS (phytoene desaturase), Z-ISO (ζ-carotene isomerase), ZDS (ζ-carotene desaturase), CRTISO (carotene isomerase), LCYB (β-lycopene cyclase), LCYE (ε-lycopene cyclase), BCH (β-carotene hydroxylase), CYP (β-carotene hydroxylase cytochrome 450 type A and B), ZEP (zeaxanthin epoxidase), VDE (violaxanthin epoxidase), CCS (capsanthin-capsorubin synthase), NSY (neoxanthin synthase), NCED (9-cis-epoxycarotenoid dioxygenase). Modified from [,].
Paper: Chili Pepper Carotenoids: Nutraceutical Properties and Mechanisms of Action. Maria Guadalupe Villa-Rivera, et al. Molecules. 2020 Dec;25(23):5573. PMC7729576, F2
Pathway figure: Chili pepper fruit carotenoid biosynthetic pathway
